MNXR168653: reaction in the MetaNetX namespace

Reaction: (11Z)-eicosenoate (MNXM1107952) + sphing-4-enine (MNXM1364421) = N-(11Z-eicosenoyl)-sphing-4-enine (MNXM147168) + H2O (WATER)
Mass and charge balanced.
Compounds:
- (11Z)-eicosenoate (MNXM1107952; chebi:32426), C20H37O2, charge -1, SMILES CCCCCCCC/C=C\CCCCCCCCCC(=O)[O-]
- sphing-4-enine (MNXM1364421; chebi:57756), C18H38NO2, charge 1, SMILES CCCCCCCCCCCCC/C=C/[C@@H](O)[C@@H]([NH3+])CO
- N-(11Z-eicosenoyl)-sphing-4-enine (MNXM147168; chebi:85284), C38H73NO3, charge 0, SMILES CCCCCCCC/C=C\CCCCCCCCCC(=O)N[C@@H](CO)[C@H](O)/C=C/CCCCCCCCCCCCC
- H2O (WATER; mnx:WATER), H2O, charge 0, SMILES [H]O[H]

The same reaction in each source database:
- Rhea 45356: N-(11Z-eicosenoyl)-sphing-4-enine + H2O = (11Z)-eicosenoate + sphing-4-enine
